GMP biosynthesis in Streptococcus pyogenes serotype M5 (strain Manfredo)

Class: Purine metabolism

Sub-pathway: GMP from XMP (L-Gln route)
Step 1 of 1: GMP synthase [glutamine-hydrolyzing], gene guaA (SpyM50879), UniProt A2RED2, EC 6.3.5.2
  XMP + L-glutamine + ATP + H2O = GMP + L-glutamate + AMP + diphosphate + 2 H(+) [RHEA:11680]
  Function: Catalyzes the synthesis of GMP from XMP.
  Evidence for the pathway: by sequence model
